One subsystem of Koduru2022 - Lactobacillus plantarum ATCC8014 (BioModels MODEL2210190006), a genome-scale metabolic model of Lactiplantibacillus plantarum: 126 reactions and 72 genes.

- AMP + ATP ⇌ 2 ADP in the cytoplasm. adenylate kinase (EC 2.7.4.3), encoded by COBRAProtein56 [CS400_RS04510].
- AMP + Inorganic triphosphate ⇌ ADP + Diphosphate in the cytoplasm. adenylate kinase (Inorganic triphosphate) (EC 2.7.4.3), encoded by COBRAProtein56 [CS400_RS04510].
- Adenosine 5-phosphosulfate + ATP → ADP + H+ + 3-Phosphoadenylyl sulfate in the cytoplasm. adenylyl-sulfate kinase (EC 2.7.1.25), encoded by COBRAProtein63 [CS400_RS06050].
- 2 ATP + L-Glutamine + H2O + Bicarbonate → 2 ADP + Carbamoyl phosphate + L-Glutamate + 2 H+ + Phosphate in the cytoplasm. carbamoyl-phosphate synthase (glutamine-hydrolysing) (EC 6.3.5.5), encoded by (COBRAProtein136 [CS400_RS11330] or COBRAProtein135 [CS400_RS07785]) and (COBRAProtein137 [CS400_RS11335] or COBRAProtein134 [CS400_RS07780]) and COBRAProtein132 [CS400_RS02150] and COBRAProtein133 [CS400_RS02155].
- 2 ATP + Bicarbonate + Ammonium → 2 ADP + Carbamoyl phosphate + 2 H+ + Phosphate in the cytoplasm. carbamoyl-phosphate synthase (EC 6.3.5.5), encoded by (COBRAProtein136 [CS400_RS11330] or COBRAProtein135 [CS400_RS07785]) and (COBRAProtein137 [CS400_RS11335] or COBRAProtein134 [CS400_RS07780]) and COBRAProtein132 [CS400_RS02150] and COBRAProtein133 [CS400_RS02155].
- Cytosine + H2O + H+ → Ammonium + Uracil in the cytoplasm. Cytosine deaminase (EC 3.5.4.1), encoded by COBRAProtein51 [CS400_RS02940].
- 5-Phospho-alpha-D-ribose 1-diphosphate + Uracil → Diphosphate + UMP in the cytoplasm. uracil phosphoribosyltransferase (EC 2.4.2.9), encoded by COBRAProtein720 [CS400_RS10365].
- ATP + UMP → ADP + UDP in the cytoplasm. uridylate kinase (UMP) (EC 2.7.4.9), encoded by COBRAProtein722 [CS400_RS08845].
- Uridine + UTP ⇌ H+ + UDP + UMP in the cytoplasm. UTP uridine 5 phosphotransferase (EC 2.7.1.48), encoded by COBRAProtein190 [CS400_RS06820].
- dATP + Uridine ⇌ dADP + H+ + UMP in the cytoplasm. dATP uridine 5 phosphotransferase (EC 2.7.1.48), encoded by COBRAProtein190 [CS400_RS06820].
- ATP + dAMP ⇌ ADP + dADP in the cytoplasm. deoxyadenylate kinase (EC 2.7.4.11), encoded by COBRAProtein56 [CS400_RS04510].
- dATP + GMP ⇌ dADP + GDP in the cytoplasm. guanylate kinase (GMP:dATP) (EC 2.7.4.8), encoded by COBRAProtein307 [CS400_RS07050] or COBRAProtein306 [CS400_RS03725].
- ATP + dADP ⇌ ADP + dATP in the cytoplasm. nucleoside-diphosphate kinase (ATP:dADP) (EC 2.7.4.6), encoded by COBRAProtein492 [CS400_RS01120].
- dATP + H2O → dAMP + H+ + Diphosphate in the cytoplasm. Nucleoside triphosphate pyrophosphorylase (datp) (EC 3.6.1.19), encoded by COBRAProtein510 [CS400_RS00600] or COBRAProtein511 [CS400_RS09140].
- dAMP + H2O → Deoxyadenosine + Phosphate in the cytoplasm. 2'-Deoxyadenosine 5'-monophosphate phosphohydrolase (EC 3.1.3.5, 3.1.3.89), encoded by COBRAProtein823 [CS400_RS12110].
- ATP + Deoxyadenosine → ADP + dAMP + H+ in the cytoplasm. deoxyadenosine kinase (EC 2.7.1.76), encoded by COBRAProtein193 [CS400_RS05875] or COBRAProtein192 [CS400_RS04310].
- Cytidine + dATP ⇌ CMP + dADP + H+ in the cytoplasm. dATP cytidine 5 phosphotransferase (EC 2.7.1.48), encoded by COBRAProtein190 [CS400_RS06820].
- dTTP + Uridine ⇌ dTDP + H+ + UMP in the cytoplasm. dTTP uridine 5 phosphotransferase (EC 2.7.1.48), encoded by COBRAProtein190 [CS400_RS06820].
- ATP + dTMP ⇌ ADP + dTDP in the cytoplasm. dTMP kinase (EC 2.7.4.9), encoded by COBRAProtein238 [CS400_RS02995].
- ATP + dTDP ⇌ ADP + dTTP in the cytoplasm. nucleoside-diphosphate kinase (ATP:dTDP) (EC 2.7.4.6), encoded by COBRAProtein492 [CS400_RS01120].
- dTTP + H2O → dTMP + H+ + Diphosphate in the cytoplasm. Nucleoside triphosphate pyrophosphorylase (dttp) (EC 3.6.1.19), encoded by COBRAProtein510 [CS400_RS00600] or COBRAProtein511 [CS400_RS09140].
- dTMP + H2O → Phosphate + Thymidine in the cytoplasm. 5'-nucleotidase (dTMP) (EC 3.1.3.35, 3.1.3.5, 3.1.3.89), encoded by COBRAProtein823 [CS400_RS12110].
- ATP + Thymidine → ADP + dTMP + H+ in the cytoplasm. thymidine kinase (ATP:thymidine) (EC 2.7.1.21), encoded by COBRAProtein239 [CS400_RS10390].
- GTP + Thymidine → dTMP + GDP + H+ in the cytoplasm. thymidine kinase (GTP:Thymidine) (EC 2.7.1.21), encoded by COBRAProtein239 [CS400_RS10390].
- Cytidine + dTTP ⇌ CMP + dTDP + H+ in the cytoplasm. dTTP cytidine 5 phosphotransferase (EC 2.7.1.48), encoded by COBRAProtein190 [CS400_RS06820].
- dCTP + Uridine ⇌ dCDP + H+ + UMP in the cytoplasm. dCTP uridine 5 phosphotransferase (EC 2.7.1.48), encoded by COBRAProtein190 [CS400_RS06820].
- ATP + dCMP ⇌ ADP + dCDP in the cytoplasm. cytidylate kinase (dCMP) (EC 2.7.4.14), encoded by COBRAProtein191 [CS400_RS08195].
- ATP + dCDP ⇌ ADP + dCTP in the cytoplasm. nucleoside-diphosphate kinase (ATP:dCDP) (EC 2.7.4.6), encoded by COBRAProtein492 [CS400_RS01120].
- dCTP + H2O → dCMP + H+ + Diphosphate in the cytoplasm. Nucleoside triphosphate pyrophosphorylase (dctp) (EC 3.6.1.19), encoded by COBRAProtein510 [CS400_RS00600] or COBRAProtein511 [CS400_RS09140].
- ATP + Deoxycytidine ⇌ ADP + dCMP + H+ in the cytoplasm. deoxycytidine kinase (EC 2.7.1.74), encoded by COBRAProtein190 [CS400_RS06820].
- dCMP + H2O + H+ → dUMP + Ammonium in the cytoplasm. dCMP deaminase (EC 3.5.4.12), encoded by COBRAProtein209 [CS400_RS09205].
- dUMP + 5,10-Methylenetetrahydrofolate → 7,8-Dihydrofolate + dTMP in the cytoplasm. thymidylate synthase (EC 2.1.1.45), encoded by COBRAProtein691 [CS400_RS08140].
- ATP + dUMP → ADP + dUDP in the cytoplasm. uridylate kinase (dUMP) (EC 2.7.4.9), encoded by COBRAProtein722 [CS400_RS08845].
- ATP + dUDP ⇌ ADP + dUTP in the cytoplasm. nucleoside-diphosphate kinase (ATP:dUDP) (EC 2.7.4.6), encoded by COBRAProtein492 [CS400_RS01120].
- dUTP + H2O → dUMP + H+ + Diphosphate in the cytoplasm. dUTP diphosphatase (EC 3.6.1.23), encoded by COBRAProtein240 [CS400_RS06925].
- dUMP + H2O → Deoxyuridine + Phosphate in the cytoplasm. 2'-Deoxyuridine 5'-monophosphate phosphohydrolase (EC 3.1.3.5, 3.1.3.89), encoded by COBRAProtein823 [CS400_RS12110].
- ATP + Deoxyuridine → ADP + dUMP + H+ in the cytoplasm. deoxyuridine kinase (ATP:Deoxyuridine) (EC 2.7.1.21), encoded by COBRAProtein239 [CS400_RS10390].
- Cytidine + dUTP ⇌ CMP + dUDP + H+ in the cytoplasm. dUTP cytidine 5 phosphotransferase (EC 2.7.1.48), encoded by COBRAProtein190 [CS400_RS06820].
- dUTP + Uridine ⇌ dUDP + H+ + UMP in the cytoplasm. dUTP uridine 5 phosphotransferase (EC 2.7.1.48), encoded by COBRAProtein190 [CS400_RS06820].
- dGTP + Uridine ⇌ dGDP + H+ + UMP in the cytoplasm. dGTP uridine 5 phosphotransferase (EC 2.7.1.48), encoded by COBRAProtein190 [CS400_RS06820].
- ATP + dGDP ⇌ ADP + dGTP in the cytoplasm. nucleoside-diphosphate kinase (ATP:dGDP) (EC 2.7.4.6), encoded by COBRAProtein492 [CS400_RS01120].
- Cytidine + dGTP ⇌ CMP + dGDP + H+ in the cytoplasm. dGTP cytidine 5 phosphotransferase (EC 2.7.1.48), encoded by COBRAProtein190 [CS400_RS06820].
- ATP + dGMP ⇌ ADP + dGDP in the cytoplasm. deoxyguanylate kinase (dGMP:ATP) (EC 2.7.4.8), encoded by COBRAProtein307 [CS400_RS07050].
- H2O + UMP → Phosphate + Uridine in the cytoplasm. 5'-nucleotidase (UMP) (EC 3.1.3.5), encoded by COBRAProtein823 [CS400_RS12110].
- ATP + Uridine → ADP + H+ + UMP in the cytoplasm. uridine kinase (ATP:Uridine) (EC 2.7.1.48), encoded by COBRAProtein190 [CS400_RS06820].
- GTP + Uridine → GDP + H+ + UMP in the cytoplasm. uridine kinase (GTP:Uridine) (EC 2.7.1.48), encoded by COBRAProtein190 [CS400_RS06820].
- ITP + Uridine → H+ + IDP + UMP in the cytoplasm. uridine kinase (ITP:Uridine) (EC 2.7.1.48), encoded by COBRAProtein190 [CS400_RS06820].
- ATP + IDP ⇌ ADP + ITP in the cytoplasm. nucleoside-diphophate kinase (ATP:IDP) (EC 2.7.4.6), encoded by COBRAProtein492 [CS400_RS01120].
- Cytidine + ITP → CMP + H+ + IDP in the cytoplasm. cytidine kinase (ITP) (EC 2.7.1.48), encoded by COBRAProtein190 [CS400_RS06820].
- H2O + ITP → H+ + IMP + Diphosphate in the cytoplasm. Nucleoside triphosphate pyrophosphorylase (itp) (EC 3.6.1.19), encoded by COBRAProtein510 [CS400_RS00600] or COBRAProtein511 [CS400_RS09140].
- L-Aspartate + GTP + IMP → N6-(1,2-Dicarboxyethyl)-AMP + GDP + 2 H+ + Phosphate in the cytoplasm. adenylosuccinate synthetase (EC 6.3.4.4), encoded by COBRAProtein65 [CS400_RS13720].
- N6-(1,2-Dicarboxyethyl)-AMP → AMP + Fumarate in the cytoplasm. adenylosuccinate lyase (EC 4.3.2.2), encoded by COBRAProtein64 [CS400_RS13715].
- (S)-Dihydroorotate + Fumarate ⇌ Orotate + Succinate in the cytoplasm. (S)-dihydroorotate:fumarate oxidoreductase (EC 1.3.98.1), encoded by COBRAProtein224 [CS400_RS11325].
- (S)-Dihydroorotate + NAD+ ⇌ H+ + NADH + Orotate in the cytoplasm. dihydoorotic acid dehydrogenase (NAD) (EC 1.3.1.14), encoded by COBRAProtein224 [CS400_RS11325].
- Orotidine 5-phosphate + Diphosphate ⇌ Orotate + 5-Phospho-alpha-D-ribose 1-diphosphate in the cytoplasm. orotate phosphoribosyltransferase (EC 2.4.2.10), encoded by COBRAProtein521 [CS400_RS11315].
- (S)-Dihydroorotate + O2 ⇌ Hydrogen peroxide + Orotate in the cytoplasm. Dihydoorotic acid dehydrogenase (EC 1.3.3.1), encoded by COBRAProtein224 [CS400_RS11325].
- Adenine + 5-Phospho-alpha-D-ribose 1-diphosphate → AMP + Diphosphate in the cytoplasm. adenine phosphoribosyltransferase (EC 2.4.2.7), encoded by COBRAProtein62 [CS400_RS09010] or COBRAProtein61 [CS400_RS05695].
- L-Glutamine + H2O + 5-Phospho-alpha-D-ribose 1-diphosphate → L-Glutamate + Diphosphate + 5-Phospho-beta-D-ribosylamine in the cytoplasm. glutamine phosphoribosyldiphosphate amidotransferase (EC 2.4.2.14), encoded by COBRAProtein339 [CS400_RS11415].
- ATP + Glycine + 5-Phospho-beta-D-ribosylamine → ADP + N1-(5-Phospho-D-ribosyl)glycinamide + H+ + Phosphate in the cytoplasm. phosphoribosylglycinamide synthetase (EC 6.3.4.13), encoded by COBRAProtein595 [CS400_RS11395].
- Guanine + 5-Phospho-alpha-D-ribose 1-diphosphate → GMP + Diphosphate in the cytoplasm. guanine phosphoribosyltransferase (EC 2.4.2.8), encoded by COBRAProtein371 [CS400_RS02240].
- ATP + GMP ⇌ ADP + GDP in the cytoplasm. guanylate kinase (GMP:ATP) (EC 2.7.4.8), encoded by COBRAProtein307 [CS400_RS07050] or COBRAProtein306 [CS400_RS03725].
- GMP + 2 H+ + NADPH → IMP + NADP+ + Ammonium in the cytoplasm. GMP reductase (EC 1.7.1.7), encoded by COBRAProtein817 [CS400_RS13725].
- H2O + IMP ⇌ 5-Formamido-1-(5-phospho-D-ribosyl)imidazole-4-carboxamide in the cytoplasm. IMP cyclohydrolase (EC 3.5.4.10), encoded by COBRAProtein78 [CS400_RS11400].
- H2O + IMP + NAD+ → H+ + NADH + Xanthosine 5-phosphate in the cytoplasm. IMP dehydrogenase (EC 1.1.1.205), encoded by COBRAProtein409 [CS400_RS13380].
- ATP + L-Glutamine + H2O + Xanthosine 5-phosphate → AMP + L-Glutamate + GMP + 2 H+ + Diphosphate in the cytoplasm. GMP synthase (glutamine-hydrolysing) (EC 6.3.5.2), encoded by COBRAProtein353 [CS400_RS03925] or COBRAProtein54 [CS400_RS00590] or COBRAProtein53 [CS400_RS00410].
- GMP + H2O → Guanosine + Phosphate in the cytoplasm. 5'-nucleotidase (GMP) (EC 3.1.3.5), encoded by COBRAProtein823 [CS400_RS12110].
- Guanosine + H2O → Guanine + D-Ribose in the cytoplasm. purine nucleosidase (guanosine) (EC 3.2.2.1), encoded by COBRAProtein584 [CS400_RS01630] or COBRAProtein585 [CS400_RS10910] or COBRAProtein586 [CS400_RS11870].
- H2O + N_Ribosylnicotinamide ⇌ Nicotinamide + D-Ribose in the cytoplasm. N-ribosylnicotinamide ribohydrolase (EC 3.2.2.1), encoded by COBRAProtein585 [CS400_RS10910] or COBRAProtein586 [CS400_RS11870].
- H2O + Xanthosine 5-phosphate → Phosphate + Xanthosine in the cytoplasm. 5'-nucleotidase (XMP) (EC 3.1.3.5), encoded by COBRAProtein823 [CS400_RS12110].
- H2O + Xanthosine → D-Ribose + Xanthine in the cytoplasm. purine nucleosidase (xanthosine) (EC 3.2.2.1), encoded by COBRAProtein584 [CS400_RS01630] or COBRAProtein585 [CS400_RS10910] or COBRAProtein586 [CS400_RS11870].
- 5-Phospho-alpha-D-ribose 1-diphosphate + Xanthine → Diphosphate + Xanthosine 5-phosphate in the cytoplasm. xanthine phosphoribosyltransferase (EC 2.4.2.22), encoded by COBRAProtein725 [CS400_RS04840].
- H2O + IMP → Inosine + Phosphate in the cytoplasm. 5'-nucleotidase (IMP) (EC 3.1.3.5, 3.1.3.99), encoded by COBRAProtein823 [CS400_RS12110].
- H2O + Inosine → Hypoxanthine + D-Ribose in the cytoplasm. purine nucleosidase (inosine) (EC 3.2.2.1), encoded by COBRAProtein584 [CS400_RS01630] or COBRAProtein585 [CS400_RS10910] or COBRAProtein586 [CS400_RS11870].
- Hypoxanthine + 5-Phospho-alpha-D-ribose 1-diphosphate → IMP + Diphosphate in the cytoplasm. hypoxanthine phosphoribosyltransferase (Hypoxanthine) (EC 2.4.2.8), encoded by COBRAProtein371 [CS400_RS02240].
- H2O + ITP → H+ + IDP + Phosphate in the cytoplasm. nucleoside-triphosphatase (ITP) (EC 3.6.1.15), encoded by COBRAProtein800 [CS400_RS14465] or COBRAProtein799 [CS400_RS05535].
- H2O + Uridine → D-Ribose + Uracil in the cytoplasm. pyrimidine nucleosidase (uridine), encoded by COBRAProtein823 [CS400_RS12110].
- dCMP + H2O → Deoxycytidine + Phosphate in the cytoplasm. 2'-Deoxycytidine 5'-monophosphate phosphohydrolase (EC 3.1.3.5, 3.1.3.89), encoded by COBRAProtein823 [CS400_RS12110].
- Cytidine + dCTP ⇌ CMP + dCDP + H+ in the cytoplasm. dCTP cytidine 5 phosphotransferase (EC 2.7.1.48), encoded by COBRAProtein190 [CS400_RS06820].
- ATP + CMP ⇌ ADP + CDP in the cytoplasm. cytidylate kinase (CMP) (EC 2.7.4.14), encoded by COBRAProtein191 [CS400_RS08195].
- ATP + CDP ⇌ ADP + CTP in the cytoplasm. nucleoside-diphosphate kinase (ATP:CDP) (EC 2.7.4.6), encoded by COBRAProtein492 [CS400_RS01120].
- CTP + H2O → CMP + H+ + Diphosphate in the cytoplasm. Nucleoside triphosphate pyrophosphorylase (ctp) (EC 3.6.1.19), encoded by COBRAProtein510 [CS400_RS00600] or COBRAProtein511 [CS400_RS09140].
- CTP + Reduced thioredoxin → dCTP + H2O + Oxidized thioredoxin in the cytoplasm. ribonucleoside-triphosphate reductase (CTP) (EC 1.17.4.2), encoded by COBRAProtein645 [CS400_RS11220] or COBRAProtein130 [CS400_RS12295].
- CTP + H2O → CDP + H+ + Phosphate in the cytoplasm. nucleoside-triphosphatase (CTP) (EC 3.6.1.15), encoded by COBRAProtein800 [CS400_RS14465] or COBRAProtein799 [CS400_RS05535].
- CDP + Reduced thioredoxin → dCDP + H2O + Oxidized thioredoxin in the cytoplasm. ribonucleoside-diphosphate reductase (CDP) (EC 1.17.4.1), encoded by COBRAProtein643 [CS400_RS02920] and COBRAProtein644 [CS400_RS02925].
- CMP + H2O + H+ → Ammonium + UMP in the cytoplasm. dCMP deaminase (CMP) (EC 3.5.4.12), encoded by COBRAProtein209 [CS400_RS09205].
- (S)-Dihydroorotate + H2O ⇌ N-Carbamoyl-L-aspartate + H+ in the cytoplasm. dihydroorotase (EC 3.5.2.3), encoded by COBRAProtein225 [CS400_RS11340].
- ATP + Deoxyinosine → ADP + dIMP in the cytoplasm. deoxyinosine kinase (EC 2.7.1.76), encoded by COBRAProtein192 [CS400_RS04310] or COBRAProtein193 [CS400_RS05875].
- dITP + H2O ⇌ dIMP + Diphosphate in the cytoplasm. 2'-Deoxyinosine-5'-triphosphate pyrophosphohydrolase (EC 3.6.1.19), encoded by COBRAProtein509 [CS400_RS09915].
- ATP + GTP → AMP + Guanosine 3-diphosphate 5-triphosphate + H+ in the cytoplasm. GTP diphosphokinase (EC 2.7.6.5), encoded by COBRAProtein370 [CS400_RS01300].
- Guanosine 3-diphosphate 5-triphosphate + H2O → H+ + Phosphate + Guanosine 3',5'-bis(diphosphate) in the cytoplasm. guanosine 3'-diphosphate 5'-triphosphate 5'-phosphohydrolase (EC 3.6.1.40), encoded by COBRAProtein588 [CS400_RS08005] or COBRAProtein245 [CS400_RS01885] or COBRAProtein247 [CS400_RS03630].
- ATP + GDP ⇌ ADP + GTP in the cytoplasm. nucleoside-diphosphate kinase (ATP:GDP) (EC 2.7.4.6), encoded by COBRAProtein492 [CS400_RS01120].
- ATP + UDP ⇌ ADP + UTP in the cytoplasm. nucleoside-diphosphate kinase (ATP:UDP) (EC 2.7.4.6), encoded by COBRAProtein492 [CS400_RS01120].
- ATP + Ammonium + UTP → ADP + CTP + 2 H+ + Phosphate in the cytoplasm. CTP synthase (NH3) (EC 6.3.4.2), encoded by COBRAProtein179 [CS400_RS02035].
- ATP + L-Glutamine + H2O + UTP → ADP + CTP + L-Glutamate + 2 H+ + Phosphate in the cytoplasm. CTP synthase (glutamine) (EC 6.3.4.2), encoded by COBRAProtein179 [CS400_RS02035].
- H2O + UTP → H+ + Diphosphate + UMP in the cytoplasm. Nucleoside triphosphate pyrophosphorylase (utp) (EC 3.6.1.19), encoded by COBRAProtein510 [CS400_RS00600] or COBRAProtein511 [CS400_RS09140].
- Reduced thioredoxin + UTP → dUTP + H2O + Oxidized thioredoxin in the cytoplasm. ribonucleoside-triphosphate reductase (UTP) (EC 1.17.4.2), encoded by COBRAProtein645 [CS400_RS11220] or COBRAProtein130 [CS400_RS12295].
- Cytidine + UTP ⇌ CMP + H+ + UDP in the cytoplasm. UTP cytidine 5 phosphotransferase (EC 2.7.1.48), encoded by COBRAProtein190 [CS400_RS06820].
- GTP + H2O → GDP + H+ + Phosphate in the cytoplasm. GTP hydrolase (EC 3.6.1.15), encoded by COBRAProtein507 [CS400_RS09040] or COBRAProtein508 [CS400_RS09160] or COBRAProtein505 [CS400_RS03850] or COBRAProtein506 [CS400_RS07370].
- H2O + XTP → H+ + Diphosphate + Xanthosine 5-phosphate in the cytoplasm. Nucleoside triphosphate pyrophosphorylase (xtp) (EC 3.6.1.19), encoded by COBRAProtein509 [CS400_RS09915].
- GTP + H2O → GMP + H+ + Diphosphate in the cytoplasm. Nucleoside triphosphate pyrophosphorylase (gtp) (EC 3.6.1.19), encoded by COBRAProtein510 [CS400_RS00600] or COBRAProtein511 [CS400_RS09140].
- ATP + H2O → AMP + H+ + Diphosphate in the cytoplasm. Nucleoside triphosphate pyrophosphorylase (atp) (EC 3.6.1.19), encoded by COBRAProtein510 [CS400_RS00600] or COBRAProtein511 [CS400_RS09140].
- H+ + Orotidine 5-phosphate → CO2 + UMP in the cytoplasm. orotidine-5'-phosphate decarboxylase (EC 4.1.1.23), encoded by COBRAProtein518 [CS400_RS11320].
- 2-Deoxy-D-ribose 1-phosphate ⇌ 2-Deoxy-D-ribose 5-phosphate in the cytoplasm. phosphopentomutase (deoxyribose) (EC 5.4.2.7), no gene assigned.
- ATP + N2-Formyl-N1-(5-phospho-D-ribosyl)glycinamide + L-Glutamine + H2O → ADP + 2-(Formamido)-N1-(5-phospho-D-ribosyl)acetamidine + L-Glutamate + 2 H+ + Phosphate in the cytoplasm. phosphoribosylformylglycinamidine synthase (EC 6.3.5.3), encoded by COBRAProtein600 [CS400_RS11420] and COBRAProtein601 [CS400_RS11425] and COBRAProtein602 [CS400_RS11430].
- ATP + 2-(Formamido)-N1-(5-phospho-D-ribosyl)acetamidine → ADP + 5-amino-1-(5-phospho-D-ribosyl)imidazole + H+ + Phosphate in the cytoplasm. phosphoribosylaminoimidazole synthetase (EC 6.3.3.1), encoded by COBRAProtein596 [CS400_RS11410].
- 5-amino-1-(5-phospho-D-ribosyl)imidazole + CO2 → 5-amino-1-(5-phospho-D-ribosyl)imidazole-4-carboxylate + H+ in the cytoplasm. phosphoribosylaminoimidazole carboxylase (EC 4.1.1.21), encoded by (COBRAProtein80 [CS400_RS11440] and COBRAProtein81 [CS400_RS11445]) or (COBRAProtein79 [CS400_RS04850] and COBRAProtein81 [CS400_RS11445]).
- 5-amino-1-(5-phospho-D-ribosyl)imidazole-4-carboxylate + L-Aspartate + ATP ⇌ (S)-2-[5-Amino-1-(5-phospho-D-ribosyl)imidazole-4-carboxamido]succinate + ADP + H+ + Phosphate in the cytoplasm. phosphoribosylaminoimidazolesuccinocarboxamide synthase (EC 6.3.2.6), encoded by COBRAProtein598 [CS400_RS11435].
- (S)-2-[5-Amino-1-(5-phospho-D-ribosyl)imidazole-4-carboxamido]succinate → 5-Amino-1-(5-Phospho-D-ribosyl)imidazole-4-carboxamide + Fumarate in the cytoplasm. adenylosuccinate lyase (EC 4.3.2.2), encoded by COBRAProtein64 [CS400_RS13715].
- 5-amino-1-(5-phospho-D-ribosyl)imidazole + ATP + Bicarbonate → 5-phosphoribosyl-5-carboxyaminoimidazole + ADP + 2 H+ + Phosphate in the cytoplasm. 5-amino-1-(5-phospho-D-ribosyl)imidazole:carbon-dioxide ligase (ADP-forming) (EC 6.3.4.18), encoded by COBRAProtein80 [CS400_RS11440].
- 5-phosphoribosyl-5-carboxyaminoimidazole → 5-amino-1-(5-phospho-D-ribosyl)imidazole-4-carboxylate in the cytoplasm. 5-carboxyamino-1-(5-phospho-D-ribosyl)imidazole carboxymutase (EC 5.4.99.18), encoded by COBRAProtein81 [CS400_RS11445].
- ADP + Reduced thioredoxin → dADP + H2O + Oxidized thioredoxin in the cytoplasm. ribonucleoside-diphosphate reductase (ADP) (EC 1.17.4.1), encoded by COBRAProtein643 [CS400_RS02920] and COBRAProtein644 [CS400_RS02925].
- GDP + Reduced thioredoxin → dGDP + H2O + Oxidized thioredoxin in the cytoplasm. ribonucleoside-diphosphate reductase (GDP) (EC 1.17.4.1), encoded by COBRAProtein643 [CS400_RS02920] and COBRAProtein644 [CS400_RS02925].
- Reduced thioredoxin + UDP → dUDP + H2O + Oxidized thioredoxin in the cytoplasm. ribonucleoside-diphosphate reductase (UDP) (EC 1.17.4.1), encoded by COBRAProtein643 [CS400_RS02920] and COBRAProtein644 [CS400_RS02925].
- ATP + Reduced thioredoxin → dATP + H2O + Oxidized thioredoxin in the cytoplasm. ribonucleoside-triphosphate reductase (ATP) (EC 1.17.4.2), encoded by COBRAProtein645 [CS400_RS11220] or COBRAProtein130 [CS400_RS12295].
- GTP + Reduced thioredoxin → dGTP + H2O + Oxidized thioredoxin in the cytoplasm. ribonucleoside-triphosphate reductase (GTP) (EC 1.17.4.2), encoded by COBRAProtein645 [CS400_RS11220] or COBRAProtein130 [CS400_RS12295].
- CMP + H2O → Cytidine + Phosphate in the cytoplasm. 5'-nucleotidase (CMP) (EC 3.1.3.5, 3.1.3.91), encoded by COBRAProtein823 [CS400_RS12110].
- ATP + Cytidine → ADP + CMP + H+ in the cytoplasm. cytidine kinase (ATP) (EC 2.7.1.48), encoded by COBRAProtein190 [CS400_RS06820].
- Cytidine + GTP → CMP + GDP + H+ in the cytoplasm. cytidine kinase (GTP) (EC 2.7.1.48), encoded by COBRAProtein190 [CS400_RS06820].
- AMP + H2O → Adenosine + Phosphate in the cytoplasm. 5'-nucleotidase (AMP) (EC 3.1.3.5), encoded by COBRAProtein823 [CS400_RS12110].
- Adenosine + H2O + H+ → Inosine + Ammonium in the cytoplasm. Adenosine deaminase (EC 3.5.4.4), encoded by COBRAProtein51 [CS400_RS02940].
- Adenosine + H2O → Adenine + D-Ribose in the cytoplasm. purine nucleosidase (adenosine) (EC 3.2.2.1), encoded by COBRAProtein584 [CS400_RS01630] or COBRAProtein585 [CS400_RS10910] or COBRAProtein586 [CS400_RS11870].
- Adenine + H2O + H+ → Hypoxanthine + Ammonium in the cytoplasm. adenine deaminase (EC 3.5.4.2), encoded by COBRAProtein55 [CS400_RS13980].
- ATP + Deoxyguanosine → ADP + dGMP + H+ in the cytoplasm. deoxyguanosine kinase (EC 2.7.1.77), encoded by COBRAProtein192 [CS400_RS04310] or COBRAProtein193 [CS400_RS05875].
- dGMP + H2O → Deoxyguanosine + Phosphate in the cytoplasm. 2'-Deoxyguanosine 5'-monophosphate phosphohydrolase (EC 3.1.3.5, 3.1.3.89), encoded by COBRAProtein823 [CS400_RS12110].
- ATP + DIDP; 2'-deoxyinosine-5'-diphosphate(3-) → ADP + dITP in the cytoplasm. ATP:nucleoside-diphosphate phosphatransferase (EC 2.7.4.6), encoded by COBRAProtein492 [CS400_RS01120].
- dITP + H2O → DIDP; 2'-deoxyinosine-5'-diphosphate(3-) + H+ + Phosphate in the cytoplasm. nucleoside-triphosphatase (dITP) (EC 3.6.1.15), encoded by COBRAProtein800 [CS400_RS14465] or COBRAProtein799 [CS400_RS05535].

Subsystem: Purine and pyrimidine metabolism